Regulon: cg2152 regulon
Species: Corynebacterium glutamicum ATCC 13032
Database: CoryneRegNet 7

Activated targets (8):
Operon starting at cg0297
  - cg0297: site tgtaagccgagagcgaac, experimental, PMID 15978086
  - recR (cg0298): experimental, PMID 15978086
- cg0892: site tgttcgcttacagcgttg, experimental, PMID 15978086
- cg2126: site tgatcgctcacggcgttg, experimental, PMID 15978086
Operon starting at cg2645
  - clpP2 (cg2644): experimental, PMID 15049827, 15978086
  - clpP1 (cg2645): site aaaacgctgatagcgaac, experimental, PMID 15049827, 15978086
- clpC (cg2963): site tgttcgctacaggcgtac, experimental, PMID 15049827, 15978086
- ptrB (cg2873): site atgtcgccaatggcgaac, experimental, PMID 15978086
